Pathway: L-histidine biosynthesis
Organism: Paracidovorax citrulli (strain AAC00-1) (Acidovorax citrulli)

Class: Amino-acid biosynthesis

Sub-pathway: L-histidine from 5-phospho-alpha-D-ribose 1-diphosphate
Step 1 of 9: ATP phosphoribosyltransferase, gene hisG (Aave_1023), UniProt A1TKY3, EC 2.4.2.17
  1-(5-phospho-beta-D-ribosyl)-ATP + diphosphate = 5-phospho-alpha-D-ribose 1-diphosphate + ATP [RHEA:18473]
  Location: Cytoplasm
  Function: Catalyzes the condensation of ATP and 5-phosphoribose 1-diphosphate to form N'-(5'-phosphoribosyl)-ATP (PR-ATP). Has a crucial role in the pathway because the rate of histidine biosynthesis seems to be controlled primarily by regulation of HisG enzymatic activity.
  Evidence for the pathway: by sequence model
Step 1 of 9: ATP phosphoribosyltransferase regulatory subunit, gene hisZ (Aave_1433), UniProt A1TM36
  Location: Cytoplasm
  Function: Required for the first step of histidine biosynthesis. May allow the feedback regulation of ATP phosphoribosyltransferase activity by histidine.
  Evidence for the pathway: by sequence model
Step 2 of 9: Phosphoribosyl-ATP pyrophosphatase, gene hisE (Aave_1049), UniProt A1TL08, EC 3.6.1.31
  1-(5-phospho-beta-D-ribosyl)-ATP + H2O = 1-(5-phospho-beta-D-ribosyl)-5'-AMP + diphosphate + H(+) [RHEA:22828]
  Location: Cytoplasm
  Evidence for the pathway: by sequence model
Step 3 of 9: Phosphoribosyl-AMP cyclohydrolase, gene hisI (Aave_1048), UniProt A1TL07, EC 3.5.4.19
  1-(5-phospho-beta-D-ribosyl)-5'-AMP + H2O = 1-(5-phospho-beta-D-ribosyl)-5-[(5-phospho-beta-D-ribosylamino)methylideneamino]imidazole-4-carboxamide [RHEA:20049]
  Cofactors: Mg(2+), Zn(2+)
  Location: Cytoplasm
  Evidence for the pathway: by sequence model
Step 4 of 9: 1-(5-phosphoribosyl)-5-[(5-phosphoribosylamino)methylideneamino] imidazole-4-carboxamide isomerase, gene hisA (Aave_1034), UniProt A1TKZ3, EC 5.3.1.16
  1-(5-phospho-beta-D-ribosyl)-5-[(5-phospho-beta-D-ribosylamino)methylideneamino]imidazole-4-carboxamide = 5-[(5-phospho-1-deoxy-D-ribulos-1-ylimino)methylamino]-1-(5-phospho-beta-D-ribosyl)imidazole-4-carboxamide [RHEA:15469]
  Location: Cytoplasm
  Evidence for the pathway: by sequence model
Step 5 of 9: Imidazole glycerol phosphate synthase subunit HisF, gene hisF (Aave_1047), UniProt A1TL06, EC 4.3.2.10
  5-[(5-phospho-1-deoxy-D-ribulos-1-ylimino)methylamino]-1-(5-phospho-beta-D-ribosyl)imidazole-4-carboxamide + L-glutamine = D-erythro-1-(imidazol-4-yl)glycerol 3-phosphate + 5-amino-1-(5-phospho-beta-D-ribosyl)imidazole-4-carboxamide + L-glutamate + H(+) [RHEA:24793]
  Location: Cytoplasm
  Evidence for the pathway: by sequence model
Step 6 of 9: Imidazoleglycerol-phosphate dehydratase, gene hisB (Aave_1032), UniProt A1TKZ1, EC 4.2.1.19
  D-erythro-1-(imidazol-4-yl)glycerol 3-phosphate = 3-(imidazol-4-yl)-2-oxopropyl phosphate + H2O [RHEA:11040]
  Location: Cytoplasm
  Evidence for the pathway: by sequence model
Step 7 of 9: Histidinol-phosphate aminotransferase, gene hisC (Aave_1031), UniProt A1TKZ0, EC 2.6.1.9
  L-histidinol phosphate + 2-oxoglutarate = 3-(imidazol-4-yl)-2-oxopropyl phosphate + L-glutamate [RHEA:23744]
  Cofactors: pyridoxal 5'-phosphate
  Evidence for the pathway: by sequence model
